Curated chemical-gene interactions, Comparative Toxicogenomics Database
Organism: Caenorhabditis elegans

Interactions in context:
- ACY-1 protein affects the secretion of the compound (PMID 16049479)
- AEX-3 protein affects the secretion of the compound (PMID 16049479)
- AGEF-1 protein affects the secretion of the compound (PMID 16049479)
- APM-1 protein affects the secretion of the compound (PMID 16049479)
- APS-2 protein affects the secretion of the compound (PMID 16049479)
- ARR-1 protein affects the secretion of the compound (PMID 16049479)
- ARX-3 protein affects the secretion of the compound (PMID 16049479)
- BCC-1 protein affects the secretion of the compound (PMID 16049479)
- BPNT-1 protein affects the secretion of the compound (PMID 16049479)
- C06A1.3 protein affects the secretion of the compound (PMID 16049479)
- C11E4.7 protein affects the secretion of the compound (PMID 16049479)
- C24H11.2 protein affects the secretion of the compound (PMID 16049479)
- C25A8.5 protein affects the secretion of the compound (PMID 16049479)
- C27B7.7 protein affects the secretion of the compound (PMID 16049479)
- C34F11.5 protein affects the secretion of the compound (PMID 16049479)
- C56G2.15 protein affects the secretion of the compound (PMID 16049479)
- CAB-1 protein affects the secretion of the compound (PMID 16049479)
- CAM-1 protein affects the secretion of the compound (PMID 16049479)
- CCB-1 protein affects the secretion of the compound (PMID 16049479)
- CSNK-1 protein affects the secretion of the compound (PMID 16049479)
- D1081.4 protein affects the secretion of the compound (PMID 16049479)
- DAF-15 protein affects the secretion of the compound (PMID 16049479)
- DAF-42 protein affects the secretion of the compound (PMID 16049479)
- DAF-7 protein affects the secretion of the compound (PMID 16049479)
- DID-2 protein affects the secretion of the compound (PMID 16049479)
- DIG-1 protein affects the secretion of the compound (PMID 16049479)
- DLC-1 protein affects the secretion of the compound (PMID 16049479)
- DUO-2 protein affects the secretion of the compound (PMID 16049479)
- DYS-1 protein affects the secretion of the compound (PMID 16049479)
- EAT-5 protein affects the secretion of the compound (PMID 16049479)
- EEL-1 protein affects the secretion of the compound (PMID 16049479)
- EGL-10 protein affects the secretion of the compound (PMID 16049479)
- EGL-15 protein affects the secretion of the compound (PMID 16049479)
- EGL-21 protein affects the secretion of the compound (PMID 16049479)
- EGL-3 protein affects the secretion of the compound (PMID 16049479)
- EGL-30 protein affects the secretion of the compound (PMID 16049479)
- EGL-8 protein affects the secretion of the compound (PMID 16049479)
- EPIC-1 protein affects the secretion of the compound (PMID 16049479)
- EXC-6 protein affects the secretion of the compound (PMID 16049479)
- F13A2.4 protein affects the secretion of the compound (PMID 16049479)
- F18F11.4 protein affects the secretion of the compound (PMID 16049479)
- F23H11.4 protein affects the secretion of the compound (PMID 16049479)
- F28C6.8 protein affects the secretion of the compound (PMID 16049479)
- F35A5.8 protein affects the secretion of the compound (PMID 16049479)
- FER-1 protein affects the secretion of the compound (PMID 16049479)
- FIGO-1 protein affects the secretion of the compound (PMID 16049479)
- FKH-8 protein affects the secretion of the compound (PMID 16049479)
- FLP-1 protein affects the secretion of the compound (PMID 16049479)
- FRM-8 protein affects the secretion of the compound (PMID 16049479)
- FSHR-1 protein affects the secretion of the compound (PMID 16049479)
- FSN-1 protein affects the secretion of the compound (PMID 16049479)
- GAKH-1 protein affects the secretion of the compound (PMID 16049479)
- GEI-18 protein affects the secretion of the compound (PMID 16049479)
- GLR-4 protein affects the secretion of the compound (PMID 16049479)
- GSA-1 protein affects the secretion of the compound (PMID 16049479)
- GSK-3 protein affects the secretion of the compound (PMID 16049479)
- GSKL-2 protein affects the secretion of the compound (PMID 16049479)
- GSP-1 protein affects the secretion of the compound (PMID 16049479)
- H08M01.1 protein affects the secretion of the compound (PMID 16049479)
- HPK-1 protein affects the secretion of the compound (PMID 16049479)
- HUM-1 protein affects the secretion of the compound (PMID 16049479)
- INS-22 protein affects the secretion of the compound (PMID 16049479)
- INS-31 protein affects the secretion of the compound (PMID 16049479)
- INX-10 protein affects the secretion of the compound (PMID 16049479)
- INX-15 protein affects the secretion of the compound (PMID 16049479)
- INX-16 protein affects the secretion of the compound (PMID 16049479)
- INX-8 protein affects the secretion of the compound (PMID 16049479)
- K06H7.8 protein affects the secretion of the compound (PMID 16049479)
- K10B4.3 protein affects the secretion of the compound (PMID 16049479)
- KIN-18 protein affects the secretion of the compound (PMID 16049479)
- KMO-1 protein affects the secretion of the compound (PMID 16049479)
- LET-60 protein affects the secretion of the compound (PMID 16049479)
- LET-70 protein affects the secretion of the compound (PMID 16049479)
- LRON-4 protein affects the secretion of the compound (PMID 16049479)
- LYPLA2 protein affects the secretion of the compound (PMID 16049479)
- MAT-3 protein affects the secretion of the compound (PMID 16049479)
- MAX-2 protein affects the secretion of the compound (PMID 16049479)
- MIG-32 protein affects the secretion of the compound (PMID 16049479)
- MIRO-3 protein affects the secretion of the compound (PMID 16049479)
- MPK-1 protein affects the secretion of the compound (PMID 16049479)
- MRP-5 protein affects the secretion of the compound (PMID 16049479)
- MTH-2 protein affects the secretion of the compound (PMID 16049479)
- MYO-1 protein affects the secretion of the compound (PMID 16049479)
- MYO-6 protein affects the secretion of the compound (PMID 16049479)
- NAB-1 protein affects the secretion of the compound (PMID 16049479)
- NASP-1 protein affects the secretion of the compound (PMID 16049479)
- NEP-1 protein affects the secretion of the compound (PMID 16049479)
- NLP-12 protein affects the secretion of the compound (PMID 16049479)
- NPP-6 protein affects the secretion of the compound (PMID 16049479)
- NRFL-1 protein affects the secretion of the compound (PMID 16049479)
- OGDH-1 protein affects the secretion of the compound (PMID 16049479)
- OSM-9 protein affects the secretion of the compound (PMID 16049479)
- PAR-3 protein affects the secretion of the compound (PMID 16049479)
- PAR-5 protein affects the secretion of the compound (PMID 16049479)
- PAT-6 protein affects the secretion of the compound (PMID 16049479)
- PBO-1 protein affects the secretion of the compound (PMID 16049479)
- PDHK-2 protein affects the secretion of the compound (PMID 16049479)
- PEPT-1 protein affects the secretion of the compound (PMID 16049479)
- PKC-1 protein affects the secretion of the compound (PMID 16049479)
- PPH-6 protein affects the secretion of the compound (PMID 16049479)
- PPM-1.H protein affects the secretion of the compound (PMID 16049479)
- PPTR-1 protein affects the secretion of the compound (PMID 16049479)
- PQN-13 protein affects the secretion of the compound (PMID 16049479)
- PRX-2 protein affects the secretion of the compound (PMID 16049479)
- PXF-1 protein affects the secretion of the compound (PMID 16049479)
- PXN-2 protein affects the secretion of the compound (PMID 16049479)
- R02C2.1 protein affects the secretion of the compound (PMID 16049479)
- R10H10.4 protein affects the secretion of the compound (PMID 16049479)
- R12C12.9 protein affects the secretion of the compound (PMID 16049479)
- RAB-10 protein affects the secretion of the compound (PMID 16049479)
- RAB-3 protein affects the secretion of the compound (PMID 16049479)
- RACK-1 protein affects the secretion of the compound (PMID 16049479)
- RBF-1 protein affects the secretion of the compound (PMID 16049479)
- RFIP-2 protein affects the secretion of the compound (PMID 16049479)
- RIC-4 protein affects the secretion of the compound (PMID 16049479)
- RLE-1 protein affects the secretion of the compound (PMID 16049479)
- RPT-3 protein affects the secretion of the compound (PMID 16049479)
- RSKN-2 protein affects the secretion of the compound (PMID 16049479)
- SAD-1 protein affects the secretion of the compound (PMID 16049479)
- SBT-1 protein affects the secretion of the compound (PMID 16049479)
- SER-7 protein affects the secretion of the compound (PMID 16049479)
- SHC-3 protein affects the secretion of the compound (PMID 16049479)
- SKR-3 protein affects the secretion of the compound (PMID 16049479)
- SKR-7 protein affects the secretion of the compound (PMID 16049479)
- SLC-36.2 protein affects the secretion of the compound (PMID 16049479)
- SLMP-1 protein affects the secretion of the compound (PMID 16049479)
- SMAP-1 protein affects the secretion of the compound (PMID 16049479)
- SNB-1 protein affects the secretion of the compound (PMID 16049479)
- SNN-1 protein affects the secretion of the compound (PMID 16049479)
- SORF-2 protein affects the secretion of the compound (PMID 16049479)
- SOS-1 protein affects the secretion of the compound (PMID 16049479)
- SPC-1 protein affects the secretion of the compound (PMID 16049479)
- SPHK-1 protein affects the secretion of the compound (PMID 16049479)
- SRPA-72 protein affects the secretion of the compound (PMID 16049479)
- SYD-2 protein affects the secretion of the compound (PMID 16049479)
- T08B1.4 protein affects the secretion of the compound (PMID 16049479)
- T20F5.7 protein affects the secretion of the compound (PMID 16049479)
- T27A3.5 protein affects the secretion of the compound (PMID 16049479)
- T28D6.6 protein affects the secretion of the compound (PMID 16049479)
- TAF-5 protein affects the secretion of the compound (PMID 16049479)
- TAM-1 protein affects the secretion of the compound (PMID 16049479)
- TAP-1 protein affects the secretion of the compound (PMID 16049479)
- TBC-7 protein affects the secretion of the compound (PMID 16049479)
- TNSL-1 protein affects the secretion of the compound (PMID 16049479)
- TXT-1 protein affects the secretion of the compound (PMID 16049479)
- UBC-25 protein affects the secretion of the compound (PMID 16049479)
- ULP-4 protein affects the secretion of the compound (PMID 16049479)
- UNC-10 protein affects the secretion of the compound (PMID 16049479)
- UNC-115 protein affects the secretion of the compound (PMID 16049479)
- UNC-13 protein affects the secretion of the compound (PMID 16049479)
- UNC-17 protein affects the secretion of the compound (PMID 16049479)
- UNC-18 protein affects the secretion of the compound (PMID 16049479)
- UNC-2 protein affects the secretion of the compound (PMID 16049479)
- UNC-31 protein affects the secretion of the compound (PMID 16049479)
- UNC-36 protein affects the secretion of the compound (PMID 16049479)
- UNC-68 protein affects the secretion of the compound (PMID 16049479)
- UNC-78 protein affects the secretion of the compound (PMID 16049479)
- VPS-20 protein affects the secretion of the compound (PMID 16049479)
- VPS-26 protein affects the secretion of the compound (PMID 16049479)
- VPS-32.2 protein affects the secretion of the compound (PMID 16049479)
- VPS-4 protein affects the secretion of the compound (PMID 16049479)
- WDFY-2 protein affects the secretion of the compound (PMID 16049479)
- WWP-1 protein affects the secretion of the compound (PMID 16049479)
- Y4C6A.1 protein affects the secretion of the compound (PMID 16049479)
- Y69E1A.3 protein affects the secretion of the compound (PMID 16049479)
- Y81G3A.1 protein affects the secretion of the compound (PMID 16049479)
- ZIG-7 protein affects the secretion of the compound (PMID 16049479)

Effects on cell and tissue processes:
- [Methomyl affects acetylcholine metabolic process] which results in increased abundance of the compound (PMID 33508380)

Compound: Acetylcholine (MeSH D000109)
